Curated chemical-gene interactions, Comparative Toxicogenomics Database
Organism: Mus musculus

Interactions in context:
- IDO1 gene mutant form results in increased abundance of the compound (PMID 32871117)
- [amyloid beta-protein (1-42) binds to MAPT protein] which results in decreased abundance of the compound (PMID 39172838)
- TDO2 gene mutant form results in increased abundance of the compound (PMID 32871117)

Effects on cell and tissue processes:
- [Dextran Sulfate affects amino acid biosynthetic process] which results in decreased abundance of the compound, in Testis (PMID 35093514)
- [Cadmium affects amino acid metabolic process] which results in increased abundance of the compound, in Lung (PMID 27401458)
- [Doxorubicin affects amino acid metabolic process] which results in increased abundance of the compound, in Heart (PMID 36100043)
- [Dextran Sulfate affects indole metabolic process] which results in decreased abundance of the compound, in Plasma (PMID 37385329)
- [Arsenic affects metabolic process] which affects the abundance of the compound, in Plasma (PMID 37131019)
- [[LEPR protein affects the susceptibility to Arsenic] which affects metabolic process] which affects the abundance of the compound, in Plasma (PMID 37131019)
- the compound inhibits the reaction [[Cisplatin affects NAD metabolic process] which results in decreased abundance of NAD], in Cochlea (PMID 34089817)
- [[Vehicle Emissions results in increased abundance of Particulate Matter] which affects neurotransmitter metabolic process] which results in decreased abundance of the compound, in Frontal Lobe (PMID 38056096)
- [[amyloid beta-protein (1-42) binds to amyloid beta-protein (1-42)] which affects tryptophan metabolic process] which results in decreased abundance of the compound, in Astrocytes, Cells, Cultured (PMID 39172838)
- [bisphenol F affects tryptophan metabolic process] which results in decreased abundance of the compound, in Serum (PMID 38266696)
- [bisphenol F affects tryptophan metabolic process] which results in increased abundance of the compound, in Hippocampus (PMID 38266696)
- [bisphenol F affects tryptophan metabolic process] which results in increased abundance of the compound, in Prefrontal Cortex (PMID 38266696)
- [bisphenol F affects tryptophan metabolic process] which results in increased abundance of the compound, in Liver (PMID 38266696)
- PF-06840003 inhibits the reaction [[[amyloid beta-protein (1-42) binds to amyloid beta-protein (1-42)] which affects tryptophan metabolic process] which results in decreased abundance of the compound], in Astrocytes, Cells, Cultured (PMID 39172838)

Compound: Tryptophan (MeSH D014364)
